Reaction catalysed:
- guanosine + H2O + H(+) = xanthosine + NH4(+)
Rhea reactions: guanosine + H2O + H(+) = xanthosine + NH4(+) (RHEA:12861)

Swiss-Prot proteins (1 in 1 organisms):
- Arabidopsis thaliana (Mouse-ear cress): GSDA (Q94BU8)

This is EC 3.5.4.15, guanosine deaminase.
Other names: guanosine aminase
Class: Hydrolases (EC 3.-.-.-) > Acting on carbon-nitrogen bonds, other than peptide bonds (EC 3.5.-.-) > In cyclic amidines (EC 3.5.4.-)
